Relations of Homo sapiens DYNLT1 in PhosphoSitePlus, through Pathway Commons

DYNLT1 has its phosphorylation controlled by MAST4 [PMID 21394082, 23954591, 29693725, 37726137].